Enzyme class EC 1.9.-.-: Oxidoreductases > Acting on a heme group of donors

Members:

- EC 1.9.3.-: With oxygen as acceptor
- EC 1.9.6.-: With a nitrogenous group as acceptor
- EC 1.9.98.-: With other, known, acceptors
- EC 1.9.99.-: With other acceptors
